SDHAF2: innate immunity interactions
Curated in InnateDB. Organism: Homo sapiens.

- SDHAF2 interacts with IKBKAP (physical association). two hybrid, PMID 16169070